Data on one enzyme class from the literature (BRENDA) (part 2 of 2)
Reaction: 1-phosphatidyl-1D-myo-inositol = 1D-myo-inositol 1,2-cyclic phosphate + 1,2-diacyl-sn-glycerol

Wei, Z.; Zenewicz, L.A.; Goldfine, H. Listeria monocytogenes phosphatidylinositol-specific phospholipase C has evolved for virulence by greatly reduced activity on GPI anchors (2005), Proc. Natl. Acad. Sci. USA, 102, 12927-12931.
Organisms: Listeria monocytogenes
Natural substrates and products: Listeria monocytogenes phosphatidylinositol-specific phospholipase C is an important determinant of Listeria monocytogenes pathogenesis by absence of the Vb beta-strand, thus leading to greatly reduced activity on GPI-anchored proteins

Guo, S.; Zhang, X.; Seaton, B.A.; Roberts, M.F. Role of helix B residues in interfacial activation of a bacterial phosphatidylinositol-specific phospholipase C (2008), Biochemistry, 47, 4201-4210.
Organisms: Bacillus thuringiensis
Activators (+): phosphatidylcholine
Variants: G48A (single mutant); I43A (single mutant); I43W (single mutant); I43W/W47I (are made by introducing the second mutation in the gene coding for a single mutant); K44E (single mutant); L39A (single mutant); L39A/V46A (are made by introducing the second mutation in the gene coding for a single mutant); P42G (single mutant); Q45A (single mutant); V46A (single mutant); W47A/W242A (dimeric mutant, which is unable to bind to phosphatidycholine)
Subunits: monomer (although small amounts of dimer have been noted previously)
Cloning: transformed into Escherichia coli BL21-Codonplus (DE3)-RIL cells
Purification: Q-sepharose fast-flow column and phenyl-Sepharose column, monitored by SDS-PAGE

Chen, W.; Goldfine, H.; Ananthanarayanan, B.; Cho, W.; Roberts, M. Listeria monocytogenes phosphatidylinositol-specific phospholipase C: Kinetic activation and homing in on different interfaces (2009), Biochemistry, 48, 3578-3592.
Organisms: Listeria monocytogenes
Substrates and products: dibutyrylphosphatidylinositol -> 1D-myo-inositol 1,2-(cyclic)-phosphate + 1,2-dibutyryl-sn-glycerol (is a poor substrate, necessitating long incubation times (2 to 5 h) if the same enzyme concentration is to be used in the absence and presence of salts and amphiphiles); Phe237 is a key residue in the very tight binding of PI-PLC to membranes containing anionic phospholipids; phosphatidylinositol -> diacylglycerol + myo-inositol 1,2-cyclic phosphate
Activators (+): KCl (ionic strength, and not the salt identity, is important for PI-PLC activation towards phosphatidylinositol in micelles. Added salt has a synergistic effect with zwitterionic phospholipids, leading to high specific activities for phosphatidylinositol cleavage with only moderate dilution of the anionic substrate in the interface. This kinetic activation correlates with weakening of strong PI-PLC hydrophobic interactions with the interface. PI-PLC cleavage of phosphatidylinositol presented in small unilamellar vesicles is activated by salt)
Variants: F237A (most approaches wild-type PI-PLC in its dependence on enzyme concentration); F237W (even at high concentrations, has high specific activity comparable to dilute unaltered recombinant PI-PLC, does not form the aggregates with anionic lipid-rich vesicles that are disrupted by excess detergent and salt, although it is still activated to about the same extent as wild-type by salt); L151A (added KCl (0.15 M) still enhances PI-PLC cleavage of phosphatidylinositol in TX-100 micelles, although KCl effects are much more modest (1.6fold increase) compared to wild-type, F237A or F237W); L235A (added KCl (0.15 M) still enhances PI-PLC cleavage of phosphatidylinositol in TX-100 micelles, although KCl effects are much more modest (1.4fold increase) compared to wild-type, F237A or F237W); W49A (added KCl (0.15 M) still enhances PI-PLC cleavage of phosphatidylinositol in TX-100 micelles, although KCl effects are much more modest (1.8fold increase) compared to wild-type, F237A or F237W)
Subunits: monomer (1 * 28000, in solution, laser light scattering)
Molecular weight: 28000 Da (1 * 28000, in solution, laser light scattering); 28200 Da (laser light scattering); 33000 Da (sequence analysis)
Storage: 4°C, 1 month
Cloning: inserted into the pTYB11 N-terminal fusion vector between Sap I and EcoR I restriction sites. Recombinant plasmid, IMPACT-Y, transformed into Escherichia coli ER2566 cells for overexpression
Purification: by sonication and centrifugation, on chitin column and by gel filtration, more than 85% pure

Poussin, M.A.; Leitges, M.; Goldfine, H. The ability of Listeria monocytogenes PI-PLC to facilitate escape from the macrophage phagosome is dependent on host PKCbeta (2009), Microb. Pathog., 46, 1-5.
Organisms: Listeria monocytogenes, Listeria monocytogenes 10403S
Substrates and products: ability to facilitate escape from the macrophage phagosome, is dependent on host PKCbeta [Listeria monocytogenes, Listeria monocytogenes 10403S]
Localisation: extracellular [Listeria monocytogenes]
Variants: DP-L1552 (genotype, deltaplcA. Phenotype PI-PLC-) [Listeria monocytogenes]; DP-L1935 (genotype, deltaplcb. Phenotype PC-PLC-) [Listeria monocytogenes]; DP-L1936 (genotype, deltaplcA/deltaplcB. Phenotype PI-PLC-/PC-PLC-) [Listeria monocytogenes]; DP-L2161 (genotype, deltahyl. Phenotype LLO- (listeriolysin O)) [Listeria monocytogenes]

Pu, M.; Roberts, M.F.; Gershenson, A. Fluorescence correlation spectroscopy of phosphatidylinositol-specific phospholipase C monitors the interplay of substrate and activator lipid binding (2009), Biochemistry, 48, 6835-6845.
Organisms: Bacillus thuringiensis
Substrates and products: Lys44 mediates the initial electrostatic interaction of the protein with substrate; phosphatidylinositol -> diacylglycerol + myo-inositol 1,2-cyclic phosphate
Activators (+): for small unilamellar vesicles containing anionic lipids and phosphatidylcholine, PI-PLC binding is strengthened by even small amounts of phosphatidylcholine
Specific activity: 1630 µmol/min/mg (wild-type, for phosphatidylinositol/diC7-phosphatidylcholine, in 50 mM HEPES buffer, pH 7.5, with 1 mM EDTA, 5 mM dithiothreitol, and 0.1 mg/ml bovine serum albumin, at 28°C)
Function: physiological function (for highly anionic membranes, but not phosphatidylcholine-rich vesicles, binding correlates well with relative activity)
Variants: H32A (active site mutant, but binds to pure phosphatidylglycerol and pure phosphatidylcholine small unilamellar vesicles with essentially the same affinities as mutant N168C); K44A (0.98% relative activity. Has dramatically diminished affinity for phosphatidylglycerol-rich vesicles and slightly reduced affinity for phosphatidylcholine-rich vesicles); K44E (0.44% relative activity. Has dramatically diminished affinity for phosphatidylglycerol-rich vesicles and slightly reduced affinity for phosphatidylcholine-rich vesicles); N168C (1% relative activity); P42G (0.7% relative activity); P42G (impaired phosphatidylcholine binding, but still binds most tightly to mixed lipid vesicles); Y246S/Y247S/Y248S/N168C (impaired phosphatidylcholine binding, but still binds most tightly to mixed lipid vesicles. Has similar affinities for pure phosphatidylglycerol vesicles than mutant N168C, while the apparent Kd of for pure phosphatidylcholine vesicles is ca. 3 orders of magnitude higher than that of mutant N168C. Apparent Kd toward small unilamellar vesicles is about 1000fold higher than that of mutant N168C); Y88A (2.92% relative activity, mutation near the lipid binding region. Is an extremely active enzyme whose specific activity is 3fold higher than recombinant PI-PLC, binds more weakly to small unilamellar vesicles than wild-type)
Cloning: overexpressed in Escherichia coli
Application: optimization of PI-PLC binding to substrate-containing vesicles is a balancing act between anchoring the protein in the correct conformation and orientation while also allowing it to dissociate in order to find substrate phospholipids or GPI-anchored proteins by scooting and/or hopping

Kloeppel, C.; Mueller, A.; Marker, S.; Simon, M. Two isoforms of eukaryotic phospholipase C in Paramecium affecting transport and release of GPI-anchored proteins in vivo (2009), Eur. J. Cell Biol., 88, 577-592.
Organisms: Paramecium tetraurelia, Paramecium tetraurelia d4-2
Substrates and products: all PLCs are able to cleave GPI anchors [Paramecium tetraurelia, Paramecium tetraurelia d4-2]
Activators (+): ethanol (all PLC1-6 are activated in salt/ethanol extractions) [Paramecium tetraurelia]; Salt (all PLC1-6 are activated in salt/ethanol extractions) [Paramecium tetraurelia]
Inhibitors (-): p-chloromercuriphenylsulfonic-acid [Paramecium tetraurelia]
Function: malfunction (with PLC2 and PLC6, RNAi phenotypes show strong defects in release of GPI-anchored surface proteins in vivo) [Paramecium tetraurelia]
Expression: down-regulated (PLC5 reveals a drastic lower mRNA level compared to all other PLCs, this gene shows characteristics of a non-functional pseudogene. Adequate knockdown levels for almost all PLCs in the RNAi lines, except for PLC5 with only 53.85%) [Paramecium tetraurelia]; up-regulated (PLC2, PLC4 and PLC6 show the highest mRNA levels) [Paramecium tetraurelia]
Cloning: cloned into the L4440 vector, transformation of plasmids into Escherichia coli HT115DE3 [Paramecium tetraurelia]

Almeida-Amaral, E.E.; Cardoso, V.C.; Francioli, F.G.; Meyer-Fernandes, J.R. Leishmania amazonensis: heme stimulates (Na(+)+K(+))ATPase activity via phosphatidylinositol-specific phospholipase C/protein kinase C-like (PI-PLC/PKC) signaling pathways (2010), Exp. Parasitol., 124, 436-441.
Organisms: Leishmania amazonensis
Activators (+): heme (heme receptor mediates the stimulatory effect of heme on the (Na+ + K+)ATPase activity through a PIPLC/PKC signaling pathway)
Inhibitors (-): ET-18-OCH3 (specific inhibitors of PI-PLC, 0.1 mM abolish stimulatory effect of 0.00005 mM heme in the PI-PLC/protein kinase C pathway); U73122 (specific inhibitors of PI-PLC, 0.05 mM abolish stimulatory effect of heme in the PI-PLC/protein kinase C pathway)
Function: physiological function (PI-PLC pathway is involved in the stimulatory effect of heme on (Na+ + K+)ATPase via PKC-like activation)
Source tissue: promastigote

Bai, C.; Zhao, L.; Tsai, M.D.; Bruzik, K.S. Unique catalytic mechanism of phosphatidylinositol-specific phospholipase C from Streptomyces antibioticus (2010), J. Am. Chem. Soc., 132, 1210-1211.
Organisms: Streptomyces antibioticus
Substrates and products: dihexanoylphosphatidyl inositol -> ?; dihexanoylphosphorothioyl-myo-inositol -> myo-inositol cis(2-OH,S)-1,6-cyclic phosphorothioate + 1,2-dihexanoyl-sn-glycerol; synthesis of short-chain (dihexanoyl) analogues of phosphatidylinositol as substrates. The intermediate is generated from dihexanoylphosphorothioyl-myo-inositol identified as myo-inositol cis(2-OH,S)-1,6-cyclic phosphorothioate. The cyclic intermediate is gradually hydrolyzed to inositol 1-phosphorothioate. Both the Rp and Sp isomers of the phosphorodithioate analogue are readily cleaved, with the Sp isomer being hydrolyzed only ca. 6times more slowly than the Rp isomer. Rates of cleavage of two other substrates in which the pro-S oxygen is left unaltered, dihexanoylphosphorothioyl-myo-inositol and dihexanoylphosphatidyl inositol, are affected to only a small extent (0.6 and 1.6-fold, respectively) by the analogous modification of the bridging position. Strong Sp thio effect arises from a loss of a catalytic interaction rather than a steric effect

Shi, X.; Shao, C.; Zhang, X.; Zambonelli, C.; Redfield, A.G.; Head, J.F.; Seaton, B.A.; Roberts, M.F. Modulation of Bacillus thuringiensis phosphatidylinositol-specific phospholipase C activity by mutations in the putative dimerization interface (2009), J. Biol. Chem., 284, 15607-15618.
Organisms: Bacillus thuringiensis
Substrates and products: phosphatidylinositol -> diacylglycerol + myo-inositol 1,2-cyclic phosphate
Specific activity: 0.2 µmol/min/mg (mutant Y246S/Y247S/Y248S, with 8 mM cIP as substrate); 0.4 µmol/min/mg (mutant Y246S/Y247S/Y248S/Y251S, with 8 mM cIP as substrate); 0.6 µmol/min/mg (mutant Y247S/Y251S, with 8 mM cIP as substrate); 0.8 µmol/min/mg (mutant Y246S/Y247S/Y248S/Y251S, with 8 mM cIP as substrate, in the presence of 5 mM diheptanoylphosphatidylcholine); 1.6 µmol/min/mg (mutant Y246S/Y247S/Y248S/Y251S, with phosphatidylinositol as substrate, in the presence of 2 mM POPC (for the small unilamellar vesicles)); 2.1 µmol/min/mg (mutant Y246S/Y247S/Y248S, with phosphatidylinositol as substrate, in the presence of 2 mM POPC (for the small unilamellar vesicles)); 2.3 µmol/min/mg (wild-type, with 8 mM cIP as substrate); 2.9 µmol/min/mg (mutant Y246S/Y247S/Y248S, with 8 mM cIP as substrate, in the presence of 5 mM diheptanoylphosphatidylcholine); 6.7 µmol/min/mg (mutant Y247S/Y251S, with phosphatidylinositol as substrate, in the presence of 2 mM POPC (for the small unilamellar vesicles)); 9.5 µmol/min/mg (wild-type, with phosphatidylinositol as substrate, in the presence of 2 mM POPC (for the small unilamellar vesicles)); 41 µmol/min/mg (mutant Y247S/Y251S, with 8 mM cIP as substrate, in the presence of 5 mM diheptanoylphosphatidylcholine); 62 µmol/min/mg (mutant Y246S/Y247S/Y248S/Y251S, with phosphatidylinositol as substrate, in the presence of 16 mM Triton X-100); 73 µmol/min/mg (wild-type, with 8 mM cIP as substrate, in the presence of 5 mM diheptanoylphosphatidylcholine); 98 µmol/min/mg (mutant Y246S/Y247S/Y248S, with phosphatidylinositol as substrate, in the presence of 16 mM Triton X-100); 112 µmol/min/mg (mutant Y246S/Y247S/Y248S/Y251S, with phosphatidylinositol as substrate, in the presence of 32 mM diheptanoylphosphatidylcholine); 239 µmol/min/mg (mutant Y247S/Y251S, with phosphatidylinositol as substrate, in the presence of 16 mM Triton X-100); 301 µmol/min/mg (mutant Y246S/Y247S/Y248S, with phosphatidylinositol as substrate, in the presence of 32 mM diheptanoylphosphatidylcholine); 375 µmol/min/mg (wild-type, with phosphatidylinositol as substrate, in the presence of 16 mM Triton X-100); 560 µmol/min/mg (wild-type, with phosphatidylinositol as substrate, in the presence of 32 mM diheptanoylphosphatidylcholine); 670 µmol/min/mg (mutant Y247S/Y251S, with phosphatidylinositol as substrate, in the presence of 32 mM diheptanoylphosphatidylcholine)
Variants: replacing two tyrosines have small effects on enzyme activity. Removal of three or four tyrosine residues weakens binding to phosphatidylcholine surfaces and reduces phosphatidylinositol cleavage by the enzyme as well as phosphatidylcholine activation of inositol 1,2-(cyclic)-phosphate hydrolysis; Y246S/Y247S/Y248S (less active toward phosphatidylinositol solubilized in diheptanoylphosphatidylcholine and when changing the detergent matrix to Triton X-100, as the wild-type); Y246S/Y247S/Y248S/Y251S (less active toward phosphatidylinositol solubilized in diheptanoylphosphatidylcholine and when changing the detergent matrix to Triton X-100, as the wild-type); Y247S/Y251S (exhibits specific activity toward phosphatidylinositol solubilized in diheptanoylphosphatidylcholine comparable to wild-type. Reduced specific activity, when changing the detergent matrix to Triton X-100)
Crystal structure: mutant Y247S/Y251S in the absence and presence of myo-inositol as well as mutant Y246S/Y247S/Y248S/Y251S, both mutant proteins crystallize as monomers, are very similar to one another, and have no change in the active site region
Cloning: wild-type and mutants overexpressed in Escherichia coli
Purification: wild-type and mutants, by gel filtration

Davies, A.; Kadurin, I.; Alvarez-Laviada, A.; Douglas, L.; Nieto-Rostro, M.; Bauer, C.S.; Pratt, W.S.; Dolphin, A.C. The alpha2delta subunits of voltage-gated calcium channels form GPI-anchored proteins, a posttranslational modification essential for function (2010), Proc. Natl. Acad. Sci. USA, 107, 1654-1659.
Organisms: synthetic construct
Substrates and products: PI-PLC does not affect control transmembrane or membrane-associated proteins
Function: physiological function (acute incubation of Cos-7 cells for 1 h with PI-PLC significantly reduces the amount of cell-surface expression, both of 5'-nucleotidase by 31.9% and of expressed alpha2delta-2 by 49.4%. PI-PLC treatment reduces calcium current density when alpha2delta subunits are coexpressed. PI-PLC treatment of hippocampal lysates reduces the detergent-resistant membrane association of alpha2delta-1 from 68.3% to 8.3%, and also resultes in recovery of alpha2-1 in the aqueous phase after Triton X-114 separation. Incubation of cultured dorsal root-ganglion neurons for 60 min with PI-PLC substantially reduces cell surface alpha2delta-1 immunofluorescence. It does not reduce that for the transmembrane p75 nerve growth-factor receptor)

Cheng, J.; Karri, S.; Grauffel, C.; Wang, F.; Reuter, N.; Roberts, M.F.; Wintrode, P.L.; Gershenson, A. Does changing the predicted dynamics of a phospholipase C alter activity and membrane binding? (2013), Biophys. J., 104, 185-195.
Organisms: Bacillus thuringiensis, Bacillus thuringiensis N168C
Natural substrates and products: 1-phosphatidyl-1D-myo-inositol -> 1D-myo-inositol 1,2-cyclic phosphate + 1,2-diacyl-sn-glycerol [Bacillus thuringiensis, Bacillus thuringiensis N168C]
Activators (+): phosphatidylcholine [Bacillus thuringiensis]
Localisation: membrane [Bacillus thuringiensis]
Variants: P245Y (the mutant shows reduced activity and membrane affinity) [Bacillus thuringiensis]
Cloning: expressed in Escherichia coli BL21-CodonPlus (DE3)-RIL cells [Bacillus thuringiensis]

Rupwate, S.D.; Rupwate, P.S.; Rajasekharan, R. Regulation of lipid biosynthesis by phosphatidylinositol-specific phospholipase C through the transcriptional repression of upstream activating sequence inositol containing genes (2012), FEBS Lett., 586, 1555-1560.
Organisms: Oryza sativa
Natural substrates and products: 1-phosphatidyl-1D-myo-inositol -> 1D-myo-inositol 1,2-cyclic phosphate + 1,2-diacyl-sn-glycerol
Function: metabolism (the enzyme is implicated in direct regulation of lipid biosynthesis)
Cloning: expressed in Saccharomyces cerevisiae strain BY4741

Grauffel, C.; Yang, B.; He, T.; Roberts, M.F.; Gershenson, A.; Reuter, N. Cation-pi interactions as lipid-specific anchors for phosphatidylinositol-specific phospholipase C (2013), J. Am. Chem. Soc., 135, 5740-5750.
Organisms: Bacillus thuringiensis, Bacillus thuringiensis N168C
Natural substrates and products: 1-phosphatidyl-1D-myo-inositol -> 1D-myo-inositol 1,2-cyclic phosphate + 1,2-diacyl-sn-glycerol [Bacillus thuringiensis, Bacillus thuringiensis N168C]
Function: physiological function (the enzyme is a virulence factor) [Bacillus thuringiensis]
Localisation: membrane [Bacillus thuringiensis]
Variants: Y246A (the variant shows significant membrane binding defects) [Bacillus thuringiensis]; Y246A/Y247A (the variant shows significant membrane binding defects) [Bacillus thuringiensis]; Y247A (the variant shows significant membrane binding defects) [Bacillus thuringiensis]; Y86A/Y88A (the mutations decrease membrane affinity for the enzyme) [Bacillus thuringiensis]
Subunits: x * 34800, calculated from amino acid sequence [Bacillus thuringiensis]
Molecular weight: 34800 Da (x * 34800, calculated from amino acid sequence) [Bacillus thuringiensis]
Cloning: expressed in Escherichia coli BL21-CodonPlus (DE3)-RIL cells [Bacillus thuringiensis]
Purification: Q-Sepharose column chromatography and phenyl Sepharose column chromatography [Bacillus thuringiensis]

Cheng, J.; Goldstein, R.; Stec, B.; Gershenson, A.; Roberts, M.F. Competition between anion binding and dimerization modulates Staphylococcus aureus phosphatidylinositol-specific phospholipase C enzymatic activity (2012), J. Biol. Chem., 287, 40317-40327.
Organisms: Staphylococcus aureus
Substrates and products: formation of inositol 1,2-(cyclic)phosphate from L-alpha-phoshatidylinositol, NMR spectroscopy analysis
KM: phospholipid binding kinetics of the recombinant enzyme, ooverview
Function: the enzyme can form a dimer via helix B, a structural feature present in all secreted, bacterial phosphatidylinositol-specific phospholipases C that is important for membrane binding. The small interface is critical for optimal enzyme activity. The enzyme dimerization is enhanced in membranes containing phosphatidylcholine, the zwitterionic phospholipid acts not by specific binding to the protein, but rather by reducing anionic lipid interactions with a cationic pocket on the surface of the enzyme that stabilizes monomeric protein. Staphylococcus aureus phosphatidylinositol-specific phospholipase C appears to have a unique mechanism where enzyme activity is modulated by competition between binding of soluble anions or anionic lipids to the cationic sensor and transient dimerization on the membrane; physiological function (the enzyme is a virulence factor in the pathogenicity of Staphylococcus aureus)
Localisation: extracellular (the enzyme is secreted)
Variants: F249W (site-directed mutagenesis, the mutant shows no significant changes in structure and thermal stability, but altered enzyme activity compared to the wild-type enzyme); H86E (site-directed mutagenesis, the mutant shows no significant changes in structure and thermal stability, but altered enzyme activity compared to the wild-type enzyme); H86Y (site-directed mutagenesis, the mutant shows no significant changes in structure and thermal stability, but altered enzyme activity compared to the wild-type enzyme); V44C (site-directed mutagenesis, the mutant shows no significant changes in structure and thermal stability, but altered enzyme activity compared to the wild-type enzyme); V44W (site-directed mutagenesis, the mutant shows no significant changes in structure and thermal stability, but altered enzyme activity compared to the wild-type enzyme); Y253K (site-directed mutagenesis, the mutant shows no significant changes in structure and thermal stability, but altered enzyme activity compared to the wild-type enzyme); Y253S (site-directed mutagenesis, the mutant shows no significant changes in structure and thermal stability, but altered enzyme activity compared to the wild-type enzyme); Y253S/Y255S (site-directed mutagenesis, the mutant has the same secondary structure content but a 5°C lower thermal denaturation temperature than the wild-type and an altered enzyme activity); Y253W (site-directed mutagenesis, the mutant shows no significant changes in structure and thermal stability, but altered enzyme activity compared to the wild-type enzyme); Y290A (site-directed mutagenesis, the mutant shows no significant changes in structure and thermal stability, but altered enzyme activity compared to the wild-type enzyme)
Subunits: dimer (the enzyme can form a dimer via helix B, a structural feature present in all secreted, bacterial phosphatidylinositol-specific phospholipases C that is important for membrane binding. The small interface is critical for optimal enzyme activity. The enzyme dimerization is enhanced in membranes containing phosphatidylcholine, fluorescence correlation spectroscopy binding analysis)
pH optimum: 6.5
Temperature optimum: 28 °C (assay at)
Crystal structure: purified recombinant wild-type enzyme and mutant Y253S complexed with 1,2-dibutyroyl-sn-glycero-3-phosphocholine, hanging drop vapour diffusion method, mixing of 0.0015 ml of 10 mg/ml protein, 50 mM myo-inositol and 2.5 mM 1,2-dibutyroyl-sn-glycero-3-phosphocholine, with 0.0015 ml of reservoir solution containing 150 mM ammonium acetate, 100 mM sodium acetate, pH 4.6, with 1 mM Mg(NO3)2 (100 mM for the mutant enzymes), and 16-20% PEG 4000, 20°C, 2 weeks, X-ray diffraction structure determination and analysis at 2.16-2.3 A resolution
Cloning: expression of His-tagged wild-type and mutant enzymes in Escherichia coli strain BL21-Codonplus (DE3)-RIL
Purification: recombinant His-tagged wild-type and mutant enzymes from Escherichia coli strain BL21-Codonplus (DE3)-RIL

Enzyme: EC 4.6.1.13: phosphatidylinositol diacylglycerol-lyase.
Wei 2005b, Names used: phosphatidylinositol-specific phospholipase C
Guo 2008, Protein: P08954
Guo 2008, Names used: phosphatidylinositol-specific phospholipase C; PI-PLC
Chen 2009, Names used: phosphatidylinositol-specific phospholipase C; PI-PLC
Poussin 2009, Protein: A0A0H3GCV8 (10403S) [Listeria monocytogenes, Listeria monocytogenes 10403S]
Poussin 2009, Names used: PI-PLC [Listeria monocytogenes]
Pu 2009, Names used: phosphatidylinositol-specific phospholipase C; PI-PLC
Kloeppel 2009, Protein: expressing serotype 51A and 51D [Paramecium tetraurelia, Paramecium tetraurelia d4-2]
Kloeppel 2009, Names used: PI-phospholipase C [Paramecium tetraurelia]; PI-PLC [Paramecium tetraurelia]; PLC1 [Paramecium tetraurelia]; PLC2 [Paramecium tetraurelia]; PLC3 [Paramecium tetraurelia]; PLC4 [Paramecium tetraurelia]; PLC5 [Paramecium tetraurelia]; PLC6 [Paramecium tetraurelia]
Almeida-Amaral 2010, Names used: phosphatidylinositol-specific phospholipase C; phosphatidylinositol-specific PLC; PI-PLC
Bai 2010, Names used: phosphatidylinositol-specific phospholipase C; PLC1
Shi 2009, Protein: P08954
Shi 2009, Names used: phosphatidylinositol-specific phospholipase C; PI-PLC
Davies 2010, Names used: phosphatidylinositolphospholipase C; PI-PLC
Cheng 2013, Protein: P08954 [Bacillus thuringiensis, Bacillus thuringiensis N168C]
Cheng 2013, Names used: phosphatidylinositol-specific phospholipase C [Bacillus thuringiensis]; PI-PLC [Bacillus thuringiensis]
Rupwate 2012, Names used: phosphatidylinositol-specific phospholipase C; PLC
Grauffel 2013, Protein: P08954 [Bacillus thuringiensis, Bacillus thuringiensis N168C]
Grauffel 2013, Names used: phosphatidylinositol-specific phospholipase C [Bacillus thuringiensis]; PI-PLC [Bacillus thuringiensis]
Cheng 2012, Protein: plc (P45723)
Cheng 2012, Names used: cf. EC 3.1.4.11; phosphatidylinositol-specific phospholipase C; PI-PLC